Curated chemical-gene interactions, Comparative Toxicogenomics Database
Organism: Canis lupus familiaris

Effects on cell and tissue processes:
- the compound results in increased cardiac muscle contraction, in Heart (PMID 1260986, 240265, 8277087)
- Pentobarbital promotes the reaction [the compound results in increased cardiac muscle contraction], in Heart (PMID 1260986)
- Propranolol inhibits the reaction [the compound results in increased cardiac muscle contraction], in Heart (PMID 1260986)
- Propranolol inhibits the reaction [Pentobarbital promotes the reaction [the compound results in increased cardiac muscle contraction]], in Heart (PMID 1260986)
- zatebradine promotes the reaction [the compound results in increased cardiac muscle contraction], in Heart (PMID 8277087)
- the compound affects regulation of blood pressure, in Cardiovascular System (PMID 7521492)
- the compound affects regulation of blood pressure, in Heart (PMID 240265)
- the compound inhibits the reaction [Halothane results in decreased regulation of blood pressure], in Arteries (PMID 7734265)
- the compound results in increased regulation of blood pressure, in Cardiovascular System (PMID 17582788, 17982006, 19559207)
- the compound affects regulation of heart contraction, in Heart Ventricles (PMID 12088936)
- the compound affects regulation of heart rate, in Heart (PMID 8277087)
- the compound results in decreased regulation of heart rate, in Heart (PMID 8723168)
- the compound results in increased regulation of heart rate, in Heart (PMID 1260986, 17582788, 17916009)
- Pentobarbital promotes the reaction [the compound results in increased regulation of heart rate], in Heart (PMID 1260986)
- Propranolol inhibits the reaction [the compound results in increased regulation of heart rate], in Heart (PMID 1260986)
- Propranolol inhibits the reaction [Pentobarbital promotes the reaction [the compound results in increased regulation of heart rate]], in Heart (PMID 1260986)
- zatebradine inhibits the reaction [the compound affects regulation of heart rate], in Heart (PMID 8277087)
- the compound inhibits the reaction [Norepinephrine results in increased vasoconstriction], in Coronary Vessels (PMID 1280736)
- the compound inhibits the reaction [Norepinephrine results in increased vasoconstriction], in Femoral Artery (PMID 1280736)
- the compound promotes the reaction [Dinoprost results in increased vasoconstriction], in Kidney, Arteries (PMID 6177943)
- the compound promotes the reaction [Dinoprost results in increased vasoconstriction], in Mesenteric Arteries (PMID 6177943)
- the compound results in increased vasoconstriction, in Veins (PMID 1280736)
- the compound results in increased vasoconstriction, in Kidney, Arteries (PMID 6177943)
- the compound results in increased vasodilation, in Cardiovascular System (PMID 2520916)
- the compound results in increased vasodilation, in Heart, Arteries (PMID 6177943)
- Metoprolol inhibits the reaction [the compound results in increased vasodilation], in Heart, Arteries (PMID 6177943)
- Propranolol inhibits the reaction [the compound results in increased vasodilation], in Heart, Arteries (PMID 6177943)

Compound: Dobutamine (MeSH D004280)
